Pathway figure: Dual pathway for metabolic engineering of Escherichia coli to produce the highly valuable hydroxytyrosol
Paper: Dual pathway for metabolic engineering of Escherichia coli to produce the highly valuable hydroxytyrosol. Emmanouil Trantas, et al. PLoS One. 2019;14(11):e0212243. PMC6828502, Fig 2
Candidate Homo sapiens genes, from OCR of the figure and alias matching: TYR

Caption: Three levels of constructions were created (A), (B), (C). Level (A) deals with the DNA products generated either by PCR using the appropriate primers or by direct synthesis of codon optimized (for Escherichia coli expression) DNA of the depicted organism. Level (B) consists of single modules into Dual expression vectors (Duet). Level (C) contains the dual gene expression vectors. Non-arrowed lines indicate the appropriately named restriction sites. Letter symbols correspond to suitable sequences: PT7, T7 Promoter; O, Lac Operator; T, Termination, E.c., E. coli.
